YNCI0004W (SGD:S000006547)
GO-CAM causal activity model. Organism: Saccharomyces cerevisiae S288C.

Annotated activities:
- YNCI0004W acts in translational elongation [PMID 9023104]
- YNCI0004W has triplet codon-amino acid adaptor activity [PMID 9023104]
Other statements:
- YNCI0004W (located in cytosol) [PMID 9023104]